Curated chemical-gene interactions, Comparative Toxicogenomics Database
Organism: Homo sapiens

The compound results in increased expression of mRNA:
- BAX, BCL2L1, BID (PMID 15447660)

The compound results in increased activity of protein:
- CASP3 (PMID 15447660)

The compound affects the localization of protein:
- CYCS (PMID 15447660)

Compound: 1-trichloromethyl-1,2,3,4-tetrahydro-beta-carboline (MeSH C067372)
